MNXR165793: ceramide cholinephosphotransferase

Reaction: CDP-choline + an N-acylsphing-4-enine = CMP + a sphingomyelin
Not balanced or not checked.
EC numbers: 2.7.8.3 (ceramide cholinephosphotransferase)

The same reaction in each source database:
- Rhea 16273: CDP-choline + an N-acylsphing-4-enine = a sphingomyelin + CMP + H(+)
